Relations of Homo sapiens YWHAEP5 in Comparative Toxicogenomics Database, through Pathway Commons

YWHAEP5 is affected by cadmium dichloride [PMID 26472689].